NTRK1 (neurotrophic receptor tyrosine kinase 1)
Homo sapiens, iPTMnet

Substrates (phosphorylation sites) (2):
- APP (amyloid beta precursor protein): Y757 (neXtProt); PMID 21849536
- NTRK1 (neurotrophic receptor tyrosine kinase 1): Y490 (HPRD); Y785 (HPRD); Y460 (HPRD); Y755 (HPRD); Y496 (neXtProt); Y676 (neXtProt); Y680 (neXtProt); Y681 (neXtProt); Y701 (neXtProt); Y791 (neXtProt); Y496 (SIGNOR); Y676 (SIGNOR); Y680 (SIGNOR); Y681 (SIGNOR); Y791 (SIGNOR); Y496 (UniProt); Y676 (UniProt); Y680 (UniProt); Y681 (UniProt); Y791 (UniProt); PMID 11159935, 8155326, 18173729, 10092678, 7510697, 9099755, 15488758
